EC 1.1.99.4: dehydrogluconate dehydrogenase

Other names: ketogluconate dehydrogenase
Class: Oxidoreductases (EC 1.-.-.-) > Acting on the CH-OH group of donors (EC 1.1.-.-) > With other acceptors (EC 1.1.99.-)
Reaction catalysed:
- 2-dehydro-D-gluconate + A = 2,5-didehydro-D-gluconate + AH2
Rhea reactions: 2-dehydro-D-gluconate + A = 2,5-didehydro-D-gluconate + AH2 (RHEA:12368)
